Polystyrenes
Rattus norvegicus, Comparative Toxicogenomics Database, MeSH D011137

Polystyrenes analog results in decreased expression of protein:
- Apoa4, Apob (PMID 8461338)

Polystyrenes analog results in increased expression of mRNA:
- Apoa1 (PMID 8461338)

Interactions in context:
- Polystyrenes analog promotes the reaction [Simvastatin results in increased expression of APOA1 mRNA] (PMID 8461338)
- Simvastatin promotes the reaction [Polystyrenes analog results in increased expression of APOA1 mRNA] (PMID 8461338)
- Polystyrenes analog promotes the reaction [Simvastatin results in decreased expression of APOA4 protein] (PMID 8461338)
- Simvastatin promotes the reaction [Polystyrenes analog results in decreased expression of APOA4 protein] (PMID 8461338)
- Simvastatin promotes the reaction [Polystyrenes analog results in decreased expression of APOB protein] (PMID 8461338)
- Polystyrenes analog inhibits the reaction [Simvastatin results in decreased expression of APOE protein] (PMID 8461338)
- [Microplastics results in increased abundance of Polystyrenes] which results in increased expression of and results in increased cleavage of CASP1 protein (PMID 39087870)
- [Microplastics results in increased abundance of Polystyrenes] which results in increased expression of CASP1 mRNA (PMID 39087870)
- [Microplastics results in increased abundance of Polystyrenes] which results in increased expression of and results in increased cleavage of GSDMD protein (PMID 39087870)
- [Microplastics results in increased abundance of Polystyrenes] which results in increased expression of GSDMD mRNA (PMID 39087870)
- [Polystyrenes results in increased abundance of Microplastics] which results in increased expression of IKBKB mRNA (PMID 39971085)
- [Polystyrenes results in increased abundance of Microplastics] which results in increased expression of IKBKB protein (PMID 39971085)
- [Microplastics results in increased abundance of Polystyrenes] which results in increased expression of IL10 protein (PMID 39087870)
- [Polystyrenes results in increased abundance of Microplastics] which results in increased expression of IL1B protein (PMID 39971085)
- [Microplastics results in increased abundance of Polystyrenes] which results in increased expression of IL6 protein (PMID 39087870)
- [Polystyrenes results in increased abundance of Microplastics] which results in increased expression of IL6 protein (PMID 39971085)
- [Polystyrenes results in increased abundance of Microplastics] which results in increased expression of MYD88 mRNA (PMID 39971085)
- [Polystyrenes results in increased abundance of Microplastics] which results in increased expression of MYD88 protein (PMID 39971085)
- [Microplastics results in increased abundance of Polystyrenes] which results in increased expression of NLRP3 mRNA (PMID 39087870)
- [Microplastics results in increased abundance of Polystyrenes] which results in increased expression of NLRP3 protein (PMID 39087870)
- [Polystyrenes results in increased abundance of Microplastics] which results in decreased expression of PTGER2 mRNA (PMID 39971085)
- [Polystyrenes results in increased abundance of Microplastics] which results in decreased expression of PTGS2 mRNA (PMID 39971085)
- [Polystyrenes results in increased abundance of Microplastics] which results in decreased expression of PTGS2 protein (PMID 39971085)
- [Polystyrenes results in increased abundance of Microplastics] which results in increased expression of TLR4 mRNA (PMID 39971085)
- [Polystyrenes results in increased abundance of Microplastics] which results in increased expression of TLR4 protein (PMID 39971085)
- [Polystyrenes results in increased abundance of Microplastics] which results in increased expression of TNF protein (PMID 39971085)

Effects on cell and tissue processes:
- [Microplastics results in increased abundance of Polystyrenes] which affects glutathione metabolic process, in Aorta (PMID 39087870)
- [[Microplastics results in increased abundance of Polystyrenes] which affects glutathione metabolic process] which results in decreased abundance of Glutathione, in Aorta (PMID 39087870)
- [Polystyrenes results in increased abundance of Microplastics] which affects host-mediated regulation of intestinal microbiota composition, in Intestines (PMID 39971085)
- [Microplastics results in increased abundance of Polystyrenes] which results in increased leukocyte migration involved in inflammatory response, in Aorta (PMID 39087870)
- [Microplastics results in increased abundance of Polystyrenes] which results in increased lipid oxidation, in Aorta (PMID 39087870)
- [[Microplastics results in increased abundance of Polystyrenes] which results in increased lipid oxidation] which results in increased abundance of Malondialdehyde, in Aorta (PMID 39087870)
- [Polystyrenes results in increased abundance of Microplastics] which affects prostaglandin metabolic process, in Colon (PMID 39971085)
- [[Polystyrenes results in increased abundance of Microplastics] which affects prostaglandin metabolic process] which results in decreased abundance of Dinoprostone, in Colon (PMID 39971085)
- [Microplastics results in increased abundance of Polystyrenes] which results in decreased superoxide dismutase activity, in Aorta (PMID 39087870)
